Terpenoid biosynthesis in Eleutherococcus trifoliatus (Climbing ginseng) (Zanthoxylum trifoliatum)

Class: Secondary metabolite biosynthesis

Member: Sesquiterpene synthase Cop, gene COP, UniProt H9L9E5, EC 4.2.3.133
  (2E,6E)-farnesyl diphosphate => alpha-copaene + diphosphate [RHEA:33991]
  Cofactors: Mg(2+), Mn(2+)
  Evidence for the pathway: experimental
